# mmu-miR-1943-5p

Organism: Mus musculus
Source: miRTarBase
Content: experimentally tested microRNA to target interactions; genes are those of the organism named

Weak evidence from HITS-CLIP, PMID 21258322 (29):
- Atic (5-aminoimidazole-4-carboxamide ribonucleotide formyltransferase/IMP cyclohydrolase)
- Fmo5 (flavin containing monooxygenase 5)
- Mro (maestro)
- Htt (huntingtin)
- Kcnk3 (potassium channel, subfamily K, member 3)
- Frg1 (FSHD region gene 1)
- Dcx (doublecortin)
- Ifi203 (interferon activated gene 203)
- Htr5a (5-hydroxytryptamine (serotonin) receptor 5A)
- Cd93 (CD93 antigen)
- Runx3 (runt related transcription factor 3)
- Nhsl2 (NHS like 2)
- Gadl1 (glutamate decarboxylase-like 1)
- Samhd1 (SAM domain and HD domain, 1)
- Ryr2 (ryanodine receptor 2, cardiac)
- Rnf150 (ring finger protein 150)
- Fgf10 (fibroblast growth factor 10)
- Ttc38 (tetratricopeptide repeat domain 38)
- Ap3s2 (adaptor-related protein complex 3, sigma 2 subunit)
- Ubqln2 (ubiquilin 2)
- Meis1 (Meis homeobox 1)
- St8sia1 (ST8 alpha-N-acetyl-neuraminide alpha-2,8-sialyltransferase 1)
- Fgf13 (fibroblast growth factor 13)
- Prrx1 (paired related homeobox 1)
- Cxcl9 (C-X-C motif chemokine ligand 9)
- Rab11fip3 (RAB11 family interacting protein 3 (class II))
- Kcnj10 (potassium inwardly-rectifying channel, subfamily J, member 10)
- Nf2 (neurofibromin 2)
- Ap1s3 (adaptor-related protein complex AP-1, sigma 3)

Weak evidence from HITS-CLIP, PMID 23142080 (2):
Cmtm3, Serpine1

Weak evidence from HITS-CLIP, PMID 23597149 (1):
- Ppp1r16b (protein phosphatase 1, regulatory subunit 16B)

Weak evidence from HITS-CLIP, PMID 25083871 (4):
- Acad9 (acyl-Coenzyme A dehydrogenase family, member 9)
- Copz1 (coatomer protein complex, subunit zeta 1)
- Creld1 (cysteine-rich with EGF-like domains 1)
- Tril (TLR4 interactor with leucine-rich repeats)
